# bone morphogenetic protein 8b (BMP8B)
Organism: Homo sapiens

Receptors in cell-cell communication lists:
1. BMPR 1A/1B/2: listed by Kirouac 2010